Organism: Homo sapiens

Complexes listed under this subunit:
1. [this subunit] x2 [PDB; PDB:4apc, PDB:4b9d]

Subunit: NEK1